Caption: The canonical and noncanonical NF-κB signaling pathways. The canonical pathway is critical for the activation of innate immunity and inflammation (left). It is activated by TNFα, IL-1, and lipopolysaccharide. Activation of this pathway depends on the IKKα/IKKβ/IKKγ complex, which phosphorylates IκB proteins to trigger their degradation through β-TrCP ubiquitin proteasome. The noncanonical pathway is crucial for the activation of adaptive immunity (right). It is activated by lipopolysaccharide, B cell – activating factor of the TNF family, and latent membrane protein 1. Activation of this pathway depends on IKKα homodimers which phosphorylate p100 to induce p100/RELB heterodimers processing intop52/RELB heterodimers.
Paper: Advances in Targeting IKK and IKK-Related Kinases for Cancer Therapy. Dung-Fang Lee, et al. Clin Cancer Res. ;14(18):5656-5662. PMC2613770, F1
Pathway figure: Canonical and noncanonical NFKB signaling pathways
